Reaction: 2-Oxoglutarate + 5-Hydroxy-L-tryptophan <-> L-Glutamate + 5-Hydroxyindolepyruvate (SABIO-RK)